ZMAT4: innate immunity interactions
Curated in InnateDB. Organism: Homo sapiens.

APP physically associates with ZMAT4 (physical association). protein array, PMID 21832049